Pathway: 3-phenylpropanoate degradation
Organism: Klebsiella pneumoniae subsp. pneumoniae (strain ATCC 700721 / MGH 78578)

Class: Aromatic compound metabolism

Member: 3-(3-hydroxy-phenyl)propionate/3-hydroxycinnamic acid hydroxylase, gene mhpA (KPN78578_20890), UniProt A6TAC9, EC 1.14.13.127
  3-(3-hydroxyphenyl)propanoate + NADH + O2 + H(+) = 3-(2,3-dihydroxyphenyl)propanoate + NAD(+) + H2O [RHEA:24785]
  (2E)-3-(3-hydroxyphenyl)prop-2-enoate + NADH + O2 + H(+) = (2E)-3-(2,3-dihydroxyphenyl)prop-2-enoate + NAD(+) + H2O [RHEA:27846]
  Cofactors: FAD
  Function: Catalyzes the insertion of one atom of molecular oxygen into position 2 of the phenyl ring of 3-(3-hydroxyphenyl)propionate (3-HPP) and hydroxycinnamic acid (3HCI).
  Evidence for the pathway: by sequence model
Member: 2,3-dihydroxyphenylpropionate/2,3-dihydroxicinnamic acid 1,2-dioxygenase, gene mhpB (KPN78578_20880), UniProt A6TAC8, EC 1.13.11.16
  3-(2,3-dihydroxyphenyl)propanoate + O2 = (2Z,4E)-2-hydroxy-6-oxonona-2,4-dienedioate + H(+) [RHEA:23840]
  (2E)-3-(2,3-dihydroxyphenyl)prop-2-enoate + O2 = (2Z,4E,7E)-2-hydroxy-6-oxonona-2,4,7-trienedioate + H(+) [RHEA:25054]
  Cofactors: Fe(2+)
  Evidence for the pathway: by sequence model
Member: 2-hydroxy-6-oxononadienedioate/2-hydroxy-6-oxononatrienedioate hydrolase, gene mhpC (KPN78578_20870), UniProt A6TAC7, EC 3.7.1.14
  (2Z,4E)-2-hydroxy-6-oxonona-2,4-dienedioate + H2O = (2Z)-2-hydroxypenta-2,4-dienoate + succinate + H(+) [RHEA:34187]
  (2Z,4E,7E)-2-hydroxy-6-oxonona-2,4,7-trienedioate + H2O = (2Z)-2-hydroxypenta-2,4-dienoate + fumarate + H(+) [RHEA:34191]
  Function: Catalyzes the cleavage of the C5-C6 bond of 2-hydroxy-6-oxononadienedioate and 2-hydroxy-6-oxononatrienedioate, a dienol ring fission product of the bacterial meta-cleavage pathway for degradation of phenylpropionic acid.
  Evidence for the pathway: by sequence model
Member: 2-keto-4-pentenoate hydratase, gene mhpD (KPN78578_20860), UniProt A6TAC6, EC 4.2.1.80
  (S)-4-hydroxy-2-oxopentanoate = (2Z)-2-hydroxypenta-2,4-dienoate + H2O [RHEA:22580]
  Cofactors: a divalent metal cation
  Function: Catalyzes the conversion of 2-hydroxypentadienoic acid (enolic form of 2-oxopent-4-enoate) to 4-hydroxy-2-ketopentanoic acid.
  Evidence for the pathway: by sequence model
Member: 4-hydroxy-2-oxovalerate aldolase, gene mhpE (KPN78578_20840), UniProt A6TAC4, EC 4.1.3.39
  (S)-4-hydroxy-2-oxopentanoate = acetaldehyde + pyruvate [RHEA:22624]
  Evidence for the pathway: by sequence model
Member: Acetaldehyde dehydrogenase, gene mhpF (KPN78578_20850), UniProt A6TAC5, EC 1.2.1.10
  acetaldehyde + NAD(+) + CoA = acetyl-CoA + NADH + H(+) [RHEA:23288]
  Evidence for the pathway: by sequence model
